MNXR185085: reaction in the MetaNetX namespace

Reaction: 1-(11Z-octadecenoyl)-sn-glycero-3-phosphate (MNXM162884) + ACP (MNXM740696) = sn-glycerol 3-phosphate (MNXM66) + a cis-vaccenoyl-[acp] (MNXM726717)
Not balanced or not checked.
Compounds:
- 1-(11Z-octadecenoyl)-sn-glycero-3-phosphate (MNXM162884; slm:000020624), C21H39O7P, charge -2, SMILES CCCCCC/C=C\CCCCCCCCCC(=O)OC[C@@H](O)COP(=O)([O-])[O-]
- ACP (MNXM740696; seedM:cpd11493)
- sn-glycerol 3-phosphate (MNXM66; chebi:57597), C3H7O6P, charge -2, SMILES O=P([O-])([O-])OC[C@H](O)CO
- a cis-vaccenoyl-[acp] (MNXM726717; metacycM:Cis-vaccenoyl-ACPs), C32H57N3O9PS*2, charge -1, SMILES [*]N[C@@H](COP(=O)([O-])OCC(C)(C)[C@@H](O)C(=O)NCCC(=O)NCCSC(=O)CCCCCCCCC/C=C\CCCCCC)C([*])=O

The same reaction in each source database:
- ModelSEED rxn43324: Glycerol-3-phosphate + Cis-vaccenoyl-ACPs = ACP + (Z)-11-octadecenoic acylglycerol 3-phosphate
